# ALAD deficiency
KEGG variant 210v1, Homo sapiens
Type: Loss of function
Gene: ALAD  aminolevulinate dehydratase

Variations:
* mutations; OmimVar: 125270

Networks:
* Heme biosynthesis (nt06011)

Diseases:
* Porphyria (H01763)

References:
* Plewinska M et al. delta-Aminolevulinate dehydratase deficient porphyria: identification of the molecular lesions in a severely affected homozygote. Am J Hum Genet 49:167-74 (1991) PMID:2063868
